Organism: Homo sapiens
Source: CORUM
Cell line: HEK293 cells
Purification: electron microscopy
Reference: PMID 29286281

Subunits (2):
- ABCC8 (ATP binding cassette subfamily C member 8): ATP-binding cassette sub-family C member 8
- KCNJ11 (potassium inwardly rectifying channel subfamily J member 11): ATP-sensitive inward rectifier potassium channel 11

Complex: KCNJ11-ABCC8 complex
ATP sensitive potassium (KATP) channels have important functions in neuroendocrine tissue, in smooth and skeletal muscle and in the heart. In pancreatic beta cells the KATP channels, which are formed by 4 ion channels (Kir6.2) and 4 regulatory sulfonylurea receptors (SUR1), control the glucose stimulated release of insulin. The Kir6.2/SUR1 KATP channels are also present in the brain and in other neuroendocrine tissues (PMID: 16475928).
Synonyms: KIR6.2-SUR1 complex
Functions: nucleotide binding; monoatomic ion channel activity; plasma membrane; monoatomic cation transport; monoatomic cation transmembrane transporter activity; ATPase-coupled transmembrane transporter activity
Drugs: Repaglinide and sulphonylureas such as tolbutamide and glibenclamide share the common property that they are capable of closing ATP-sensitive potassium (KATP) channels (PMID: 2185070). Repaglinide was found to bind with low affinity (KD=59±16 nm) to SUR1 alone, but with high affinity (increased 150-fold) when SUR1 was co-expressed with Kir6.2 (KD=0.42±0.03?nm) (PMID:15678092). Glibenclamide, tolbutamide and nateglinide all bound with marginally lower affinity to SUR1 than to Kir6.2/SUR1 (PMID:15678092). KIR6.1, SUR1, gene expression levels decreased with the application of pinacidil and glibenclamide (p<0.05). SUR1 and KIR6.1 gene expression levels were considerably lower in the epilepsy pinacidil group compared to the other groups (J Exp Clin Med, 2022, 39(3): 868-873). Openers of Kir6.2/SUR1 channels, e.g. diazoxide, have in contrast only found limited clinical use in treatment of hypersecretion of insulin associated with certain tumours (insulinoma) and genetic disorders (persistent hyperinsulinemia and hypoglycemia of infancy, PHHI). Recent studies have however, indicated that openers of Kir6.2/SUR1 channels could be useful in treatment of e.g. metabolic disorders and diseases of the CNS. The clinical use of diazoxide has been hampered by its lack of potency and selectivity giving rise to side effects, such as oedema and hirsutism and new selective openers of Kir6.2/SUR1 channels have been pursued (PMID: 16475928).
